Shunt 6 yields the Stage IV MonAzPs 40–50
Nature and nurture: Confluence of pathway determinism with metabolic and chemical serendipity diversifies Monascus azaphilone pigments. Wanping Chen, et al. Nat Prod Rep. ;36(4):561-572. PMC6470053, S7

Automatic matches of the figure's words to Homo sapiens gene names (unchecked): H1-5, H19, H1-9P, KPNA2
